Organism: Oceanobacter sp. RED65
Source: RegPrecise 3
Regulator type: Transcription factor
Regulation mode: repressor
Size: 5 genes in 1 operons
Method: comparative genomics reconstruction; positions are relative to the first gene's start codon

Regulated operons:
Operon bioB-RED65_04565-bioH-bioC-bioD
  Site: CTGTAAACC-(14)-GGTTGACTG at -152 (score 8.3)
  bioB (RED65_04570): Biotin synthase (EC 2.8.1.6)
  RED65_04565: 8-amino-7-oxononanoate synthase
  bioH (RED65_04560): Biotin synthesis protein BioH
  bioC (RED65_04555): Biotin synthesis protein BioC
  bioD (RED65_04550): Dethiobiotin synthetase (EC 6.3.3.3)

Regulon: BirA regulon
Biological process: Biotin biosynthesis
Effector: Biotin
Regulator family: BirA
Regulator locus tag: RED65_15628
Regulog: BirA - Oceanospirillales/Alteromonadales
